Curated chemical-gene interactions, Comparative Toxicogenomics Database
Organism: Homo sapiens

Interactions in context:
- EPO protein inhibits the reaction [the compound results in increased expression of BAX protein] (PMID 18711747)
- EPOR protein promotes the reaction [EPO protein inhibits the reaction [the compound results in increased expression of BAX protein]] (PMID 18711747)
- EPO protein inhibits the reaction [the compound results in increased expression of CASP3 protein] (PMID 18711747)
- EPO protein inhibits the reaction [the compound results in decreased expression of EPOR protein] (PMID 18711747)
- EPO protein inhibits the reaction [the compound results in decreased expression of JAK2 protein] (PMID 18711747)
- EPO protein inhibits the reaction [the compound results in increased expression of GFAP protein] (PMID 18711747)
- EPOR protein promotes the reaction [EPO protein inhibits the reaction [the compound results in decreased expression of EPOR protein]] (PMID 18711747)
- EPOR protein promotes the reaction [EPO protein inhibits the reaction [the compound results in decreased expression of JAK2 protein]] (PMID 18711747)
- KCNQ2 protein mutant form results in increased susceptibility to the compound (PMID 26910900)
- the compound inhibits the reaction [SLC22A2 protein results in increased uptake of 4-(4-dimethylaminostyryl)-1-methylpyridinium] (PMID 21599003)

Effects on cell and tissue processes:
- SOD1 protein modified form inhibits the reaction [the compound results in increased cell death], in CA3 Region, Hippocampal, Pyramidal Cells (PMID 21651901)
- the compound affects cellular calcium ion homeostasis, in Neurons (PMID 33713149)
- the compound results in decreased cellular metabolic process, in Neuroglia, Cell Line, Tumor (PMID 32081049)
- SIRT4 protein inhibits the reaction [the compound results in decreased cellular metabolic process], in Neuroglia, Cell Line, Tumor (PMID 32081049)
- the compound affects glutamate secretion, in Neuroglia, Cell Line, Tumor (PMID 32081049)
- [the compound affects glutamate secretion] which results in decreased secretion of Glutamic Acid, in Neuroglia, Cell Line, Tumor (PMID 32081049)
- SIRT4 protein inhibits the reaction [[the compound affects glutamate secretion] which results in decreased secretion of Glutamic Acid], in Neuroglia, Cell Line, Tumor (PMID 32081049)
- the compound promotes the reaction [[BDNF protein co-treated with GDNF protein co-treated with Cyclic AMP co-treated with TGFB3 protein co-treated with Ascorbic Acid] results in increased neuronal action potential], in Neural Stem Cells (PMID 33713149)
- EPO protein inhibits the reaction [the compound results in decreased neuron projection extension], in Spinal Cord, Neurons, Cells, Cultured (PMID 18711747)
- EPO protein inhibits the reaction [the compound results in decreased positive regulation of cell population proliferation], in Spinal Cord, Neurons, Cells, Cultured (PMID 18711747)
- EPO protein inhibits the reaction [the compound results in increased positive regulation of neuron apoptotic process], in Spinal Cord, Neurons, Cells, Cultured (PMID 18711747)
- EPO protein inhibits the reaction [the compound results in decreased positive regulation of neuron projection development], in Spinal Cord, Neurons, Cells, Cultured (PMID 18711747)

Compound: Kainic Acid (MeSH D007608)
